Data on one enzyme class from the literature (BRENDA) (part 7 of 8)
Reaction: acyl-CoA + sn-glycerol 3-phosphate = CoA + 1-acyl-sn-glycerol 3-phosphate

Ouyang, L.L.; Li, H.; Yan, X.J.; Xu, J.L.; Zhou, Z.G. Site-directed mutagenesis from Arg195 to His of a microalgal putatively chloroplastidial glycerol-3-phosphate acyltransferase causes an increase in phospholipid levels in yeast (2016), Front. Plant Sci., 7, 286 .
Organisms: Lobosphaera incisa, Lobosphaera incisa H4301
Natural substrates and products: acyl-CoA + sn-glycerol 3-phosphate -> CoA + 1-acyl-sn-glycerol 3-phosphate [Lobosphaera incisa, Lobosphaera incisa H4301]
Function: evolution (phylogenetic analysis of GPAT homologues) [Lobosphaera incisa]; malfunction (lipid profile analyses of the transgenic yeasts validate the acylation function of LiGPAT and also indicate that mutation R195H leads to an increase in the phospholipid level in yeast, caused by the enlarged accessible surface of the phosphate group binding pocket when Arg195 is mutated to His) [Lobosphaera incisa]; identification and quantification of lipid metabolites in wild-type and mutant strains [Lobosphaera incisa]
Localisation: chloroplast (63 residues at the N-terminus of the enzyme sequence are defined a chloroplast transit peptide) [Lobosphaera incisa]; the enzyme does not contain a transmembrane domain [Lobosphaera incisa]; soluble [Lobosphaera incisa]
Variants: R195H (site-directed mutagenesis, the mutant cells show increased phospholipid levels) [Lobosphaera incisa]
Subunits: LiGPAT tertiary structure modelling [Lobosphaera incisa]
Cloning: gene LiGPAT, DNA and amino acid sequence determination and analysis, sequence comparisons and phylogenetic analysis, detailed overview. Heterologous expression of wild-type mLiGPAT and mutant sdmLiGPAT R195H in the GPAT-deficient yeast mutant gat1DELTA. Recombinant expression of soluble His-tagged enzyme in Escherichia coli strain BL21(DE3) pLysS [Lobosphaera incisa]
Application: synthesis (potential of genetic manipulation of GPAT to increase the glycerolipid level in Lobosphaera incisa and other microalgae) [Lobosphaera incisa]

Sui, N.; Tian, S.; Wang, W.; Wang, M.; Fan, H. Overexpression of glycerol-3-phosphate acyltransferase from Suaeda salsa improves salt tolerance in Arabidopsis (2017), Front. Plant Sci., 8, 1337 .
Organisms: Arabidopsis thaliana, Arabidopsis thaliana Col-0, Suaeda salsa
Natural substrates and products: acyl-CoA + sn-glycerol 3-phosphate -> CoA + 1-acyl-sn-glycerol 3-phosphate [Suaeda salsa, Arabidopsis thaliana, Arabidopsis thaliana Col-0]
Metals and ions: synthesis of unsaturated fatty acid and double bond index (DBI) of phosphatidylglycerol of plants are inhibited by salt stress [Arabidopsis thaliana]
Function: malfunction (GPAT2 mutant seeds show reduced germination rates and root lengths compared to wild-type in presence of 50-150 mM salt. Overexpression of glycerol-3-phosphate acyltransferase from Suaeda salsa improves salt tolerance in Arabidopsis thaliana deficient in GPAT2. In the seedling stage, chlorophyll content, the photochemical efficiency of PSII, PSI oxidoreductive activity (1I/Io), and the unsaturated fatty acid content of PG decrease less in overexpressing strains and more in mutant strains than that in wild-type under salt stress. The overexpression of SsGPAT alleviates the photoinhibition of PSII and PSI under salt stress by improving the unsaturated fatty acid content of phosphatidylglycerol (PG)) [Arabidopsis thaliana]; malfunction (overexpression of glycerol-3-phosphate acyltransferase from Suaeda salsa improves salt tolerance in Arabidopsis thaliana deficient in GPAT (Arabidopsis thaliana mutants of gpat2 and gpat6)) [Suaeda salsa]; metabolism (glycerol-3-phosphate acyltransferase (GPAT) is the first acyl esterifying enzyme in phosphatidylglycerol (PG) synthesis process) [Suaeda salsa, Arabidopsis thaliana]; physiological function (Suaeda salsa enzyme GPAT (SsGPAT) is involved in the plant's resistance to salt stress. Salt stress is known to inhibit photosynthesis through the process of photoinhibition. SsGPAT alleviates the photoinhibition of PSII and PSI under salt stress by improving the unsaturated fatty acid content of phosphatidylglycerol (PG). The enzyme transfers the acyl moiety from an acyl-coenzyme A (CoA) donor (or acyl-acyl carrier protein [ACP] in plastids) to the sn-1 position of a glycerol-3-phosphate (G3P) molecule, yielding 1-acylglycerol-3-phosphate (or lysophosphatidic acid, LPA)) [Suaeda salsa]; physiological function (the enzyme transfers the acyl moiety from an acyl-coenzyme A (CoA) donor (or acyl-acyl carrier protein [ACP] in plastids) to the sn-1 position of a glycerol-3-phosphate (G3P) molecule, yielding 1-acylglycerol-3-phosphate (or lysophosphatidic acid, LPA)) [Arabidopsis thaliana]
Expression: up-regulated (real-time PCR reveals that the mRNA accumulation of GPAT in Sueda salsa is induced by salt stress. The highest expression levels are observed when leaves are exposed to 300 mM NaCl treatment) [Suaeda salsa]
Localisation: chloroplast [Suaeda salsa, Arabidopsis thaliana]
Source tissue: leaf [Arabidopsis thaliana]; leaf (real-time PCR reveals that the mRNA accumulation of GPAT in Sueda salsa is induced by salt stress. The highest expression levels are observed when leaves are exposed to 300 mM NaCl treatment) [Suaeda salsa]; seedling [Suaeda salsa, Arabidopsis thaliana]
Variants: generation of a T-DNA insertion mutant strain of GPAT2, determination of chlorophyll content and fatty acids composition of phosphatidylglycerol (PG) in Arabidopsis thaliana GPAT6 mutant line, overview. In the seedling stage, chlorophyll content, the photochemical efficiency of PSII, PSI oxidoreductive activity (1I/Io), and the unsaturated fatty acid content of PG decrease less in overexpressing strains and more in mutant strains than that in wild-type under salt stress. Overexpression of glycerol-3-phosphate acyltransferase from Suaeda salsa improves salt tolerance in Arabidopsis thaliana deficient in GPAT2. The overexpression of SsGPAT alleviates the photoinhibition of PSII and PSI under salt stress by improving the unsaturated fatty acid content of PG [Arabidopsis thaliana]
Cloning: gene GPAT, DNA and amino acid sequence determination and analysis, sequence comparisons and phylogenetic tree, recombinant overexpression of glycerol-3-phosphate acyltransferase from Suaeda salsa in Arabidopsis thaliana, quantitative real-time PCR expression analysis [Suaeda salsa]; gene GPAT2, sequence comparisons and phylogenetic tree, quantitative real-time PCR enzyme expression analysis [Arabidopsis thaliana]

Khatun, I.; Clark, R.; Vera, N.; Kou, K.; Erion, D.; Coskran, T.; Bobrowski, W.; Okerberg, C.; Goodwin, B. Characterization of a novel intestinal glycerol-3-phosphate acyltransferase pathway and its role in lipid homeostasis (2016), J. Biol. Chem., 291, 2602-2615 .
Organisms: Mus musculus
Natural substrates and products: acyl-CoA + sn-glycerol 3-phosphate -> CoA + 1-acyl-sn-glycerol 3-phosphate
Substrates and products: oleoyl-CoA + sn-glycerol 3-phosphate -> CoA + 1-oleoyl-sn-glycerol 3-phosphate
Metals and ions: Mg2+ (required)
Inhibitors (-): NEM
Function: malfunction (gene disruption Gpat3-/- mutant mice exhibit attenuated plasma triglyceride excursion and accumulate lipid in the enterocytes, and a lack of lipids in the lamina propria and intercellular space in Gpat3-/- mice. Gpat3-/- enterocytes display a compensatory increase in the synthesis of phospholipid and cholesteryl ester. When fed a Western-type diet, hepatic triglyceride and cholesteryl ester accumulation is significantly higher in Gpat3-/- mice compared with the wild-type mice accompanied by elevated levels of alanine aminotransferase, a marker of liver injury. Dysregulation of bile acid metabolism is also evident in Gpat3-null mice. Although wild-type mice show marked lipid staining in the lamina propria, Gpat3-/- mice exhibit a striking reduction in transitory lipids. Phenotype overview. Analysis of effects of GPAT3 deletion on intestinal lipid profile, gene expression, and gut nutrient sensing); metabolism (GPAT3 is involved in intestinal lipid metabolism, role of the intestinal glycerol 3-phosphate pathway in dietary lipid absorption. During lipid absorption, enterocytes transiently store triglycerides in cytosolic lipid droplets before packaging and secretion in chylomicron particles, isozyme Gpat3 localizes in the proximity to lipid droplets)
Localisation: microsome
Source tissue: adipose tissue (high expression level); bone marrow (low expression level); brain (low expression level); enterocyte (GPAT3 colocalize with the PAT (perilipin) family protein TIP47 (PLIN3) to the apical surface of the enterocyte); eye (low expression level); heart (high expression level); jejunum; kidney (moderate expression level); liver (low expression level); GPAT3 is predominantly expressed in the small intestine and adipose tissue, tissue distribution and expression pattern, overview; skeletal muscle (low to moderate expression level); small intestine (high expression level, GPAT3 expression analysis throughout the small intestine reveals that GPAT3 is abundantly expressed in the apical surface of enterocytes in the small intestine)
Variants: GPAT3 knockout (Gpat3-/-) mice are generated
pH optimum: 7.5 (assay at)
Temperature optimum: 37 °C (assay at)
Cloning: gene gpat3, real-time PCR enzyme expression analysis

Patel, N.; Pirani, K.A.; Zhu, T.; Cheung-See-Kit, M.; Lee, S.; Chen, D.G.; Zufferey, R. The glycerol-3-phosphate acyltransferase TbGAT is dispensable for viability and the synthesis of glycerolipids in Trypanosoma brucei (2016), J. Eukaryot. Microbiol., 63, 598-609 .
Organisms: Trypanosoma brucei brucei, Trypanosoma brucei brucei 927/4 GUTat10.1
Natural substrates and products: acyl-CoA + sn-glycerol 3-phosphate -> CoA + 1-acyl-sn-glycerol 3-phosphate [Trypanosoma brucei brucei, Trypanosoma brucei brucei 927/4 GUTat10.1]
Substrates and products: acyl-CoA + sn-glycerol 3-phosphate -> CoA + 1-acyl-sn-glycerol 3-phosphate (the enzyme exhibits preference for medium length, unsaturated fatty acyl-CoAs, i.e. palmitoyl-CoA) [Trypanosoma brucei brucei, Trypanosoma brucei brucei 927/4 GUTat10.1]; palmitoyl-CoA + sn-glycerol 3-phosphate -> CoA + 1-palmitoyl-sn-glycerol 3-phosphate [Trypanosoma brucei brucei, Trypanosoma brucei brucei 927/4 GUTat10.1]
Function: malfunction (the enzyme null mutant exhibits a slight decrease in phosphatidylethanolamine biosynthesis that is compensated with a modest increase in production of ether phosphatidylcholine. TbGAT null mutant in Trypanosoma brucei procyclic forms lacks glycerol-3-phosphate acyltransferase activity, but remains viable and exhibits similar growth rate as the wild-type) [Trypanosoma brucei brucei]; physiological function (the biosynthesis of ester glycerolipids initiates with the stepwise addition of fatty acyl groups to glycerol-3-phosphate (G3P). The first fatty acyl group is added at the sn-1 position by a G3P acyltransferase (GPAT) to give 1-acyl-G3P or lysophosphatidic acid (LPA), while the second fatty acyl group is added to the sn-2 position by a 1-acyl-G3P acyltransferase to give phosphatidic acid (PA). The glycerol-3-phosphate acyltransferase TbGAT is dispensable for viability and the biosynthesis of glycerolipids, i.e. phosphatidylcholine, phosphatidylinositol, phosphatidylserine, and GPI-anchored protein procyclin, in Trypanosoma brucei. Recombinant TbGAT restores glycerol-3-phosphate acyltransferase activity when expressed in a Leishmania major deletion strain lacking this activity and exhibits preference for medium length, unsaturated fatty acyl-CoAs. Gene TbGAT encodes a GPAT enzyme with broad fatty acyl-CoA specificity but preference for oleoyl-CoA) [Trypanosoma brucei brucei]
Localisation: endoplasmic reticulum membrane (TbGAT localizes to the endoplasmic reticulum membrane with its N-terminal domain facing the cytosol) [Trypanosoma brucei brucei]
Source tissue: procyclic form [Trypanosoma brucei brucei]
Variants: creation of the null mutant DELTAtbgat/DELTA tbgat and complementation of lines DELTA tbgat/DELTA tbgat/TbGAT and DELTA tbgat/DELTA tbgat/HV:TbGAT. The null mutant of TbGAT is created by sequential replacement of both alleles with first a BSD and then a HYG cassette, conferring blasticidin and hygromycin resistance, respectively, geno- and phenotypes, overview [Trypanosoma brucei brucei]
Subunits: TbGAT (gene ID Tb927.10.3100) encodes a protein of 698 amino acids with three putative C-terminal hydrophobic spans. No signal peptide can be predicted [Trypanosoma brucei brucei]
Cloning: gene Tb10.70.4400, sequence comaprisons, TbGAT restores glycerol-3-phosphate acyltransferase activity when expressed in a Leishmania major deletion strain lacking this activity and exhibits preference for medium length, unsaturated fatty acyl-CoAs [Trypanosoma brucei brucei]

Singer, S.D.; Chen, G.; Mietkiewska, E.; Tomasi, P.; Jayawardhane, K.; Dyer, J.M.; Weselake, R.J. Arabidopsis GPAT9 contributes to synthesis of intracellular glycerolipids but not surface lipids (2016), J. Exp. Bot., 67, 4627-4638 .
Organisms: Arabidopsis thaliana
Natural substrates and products: acyl-CoA + sn-glycerol 3-phosphate -> CoA + 1-acyl-sn-glycerol 3-phosphate
Substrates and products: acyl-CoA + sn-glycerol 3-phosphate -> CoA + 1-acyl-sn-glycerol 3-phosphate; regiospecificity of GPAT9, the majority of the acylation reactions catalyzed by this enzyme takes place at the sn-1 position rather than the sn-2 position (5.3:1 ratio); products: (not stated)
Function: malfunction alteration of constitutive GPAT9 expression has no obvious effects on surface lipid biosynthesis. But overexpression and downregulation of GPAT9 in Arabidopsis thaliana results in changes in seed size, as well as seed oil content and composition. Altering the constitutive expression of GPAT9 in Arabidopsis enhances production of lipid droplets in pollen grains. Knockout of gpat9 has been shown to result in a male gametophytic lethality phenotype Arabidopsis thaliana; metabolism the preference of GPAT9 for acyl-CoA as its substrate, and its sn-1 regio-specificity, provide support that it plays an important role in the Kennedy pathway of glycerolipid biosynthesis; physiological function enzyme GPAT9 has a role for GPAT9 in seed oil biosynthesis and contributes to the biosynthesis of both polar lipids and triacylglycerol (TAG) in developing leaves, as well as lipid droplet production in developing pollen grains. GPAT9 exhibits sn-1 acyltransferase activity with high specificity for acyl-coenzyme A, thus providing further evidence that this GPAT is involved in storage lipid biosynthesis
Source tissue: cauline leaf; embryo; flower; flower bud; leaf; GPAT9 is constitutively expressed. The expression pattern is relatively broad. Comparable levels of GPAT9 expression are noted in the majority of tissues tested, including seedlings, rosette and cauline leaves (28 DAP), stems, roots, floral buds, open flowers, pollen, and siliques/seeds/embryos at various developmental stages. The highest levels of expression appears to be evident in leaves and developing siliques [at about 9 d after flowering (DAF)]; pollen high expression level; root; rosette leaf; seed; seedling; silique; stem
Variants: generation of two GPAT9 overexpression vectors, i.e. constitutive (GPAT9-OE) and seed-specific (GPAT9-SS-OE) vectors, respectively, and of two GPAT9 RNAi vectors, i.e. constitutive (GPAT9-RNAi) and seed-specific (GPAT9-SS-RNAi) vectors, respectively. To generate GPAT9 overexpression constructs, the GPAT9 coding sequence is inserted between the constitutive tobacco tCUP3 promoter and Pisum sativum ribulose-1,5-bisphosphate carboxylase transcriptional terminator (rbcS-t) to generate the GPAT9-OE vector, or between the seed-specific Brassica napus Napin promoter and rbcS-t transcriptional terminator to produce the GPAT9-SS-OE vector. The GPAT9 RNAi fragments are inserted in opposite orientations between the constitutive tCUP3 promoter and intronic spacer from the pHannibal plasmid, and rbcS-t transcriptional terminator and intronic spacer, respectively. These same sense and antisense GPAT9 fragments are also inserted between the seed-specific Phaseolus vulgaris beta-phaseolin promoter and pHannibal intronic spacer, and the beta-phaseolin transcriptional terminator and intronic spacer, respectively, in a pPZP-RSC1 background. Overexpression and down-regulation of GPAT9 in Arabidopsis thaliana results in changes in seed size, as well as seed oil content and composition, phenotypes, overview. Overexpression of GPAT9 in GPAT9-OE lines results in increased seed oil content, downregulation of this gene in GPAT9-RNAi lines yields significant decreases in seed oil content. No significant differences are noted in seed yields between either T3 homozygous GPAT9-OE and wild-type lines, or GPAT9-RNAi and wild-type. Altering the constitutive expression of GPAT9 in Arabidopsis enhances production of lipid droplets in pollen grains Arabidopsis thaliana
Temperature optimum: 22 assay at
Cloning: gene GPAT9, recombinant expression in Saccharomyces cerevisiae strain gat1DELTA (Matalpha, his3C1, leu2C0, lys2C0, ura3C0, YKR067w::kanMX4), quantitative real-time RT-PCR analysis

Men, X.; Shi, J.; Liang, W.; Zhang, Q.; Lian, G.; Quan, S.; Zhu, L.; Luo, Z.; Chen, M.; Zhang, D. Glycerol-3-phosphate acyltransferase 3 (OsGPAT3) is required for anther development and male fertility in rice (2017), J. Exp. Bot., 68, 513-526 .
Organisms: Oryza sativa
Natural substrates and products: acyl-CoA + sn-glycerol 3-phosphate -> CoA + 1-acyl-sn-glycerol 3-phosphate
Function: malfunction (loss of function of OsGPAT3 expression in tapetum and microspores disrupts tapetum development and metabolism, leading to defective anther cuticle and pollen exine formation. Compared with wild-type plants, the osgpat3 mutant displays smaller, pale yellow anthers with defective anther cuticle, degenerated pollen with defective exine, and abnormal tapetum development and degeneration. Anthers of the osgpat3 mutant have dramatic reductions of all aliphatic lipid contents. The defective cuticle and pollen phenotype coincide well with the down-regulation of sets of genes involved in lipid metabolism and regulation of anther development. The enzyme-deficient osgpat3 mutant exhibits normal vegetative development and inflorescence morphology, but has pale yellow to white and much smaller anthers compared with those of the wild-type and lacks mature pollen grains at the late stages of anther development, phenotype, detailed overview); physiological function (glycerol-3-phosphate acyltransferase 3 (OsGPAT3) is required for male fertility in rice. The endoplasmic reticulum-localized isozyme plays an indispensable role in anther development and pollen formation in rice. OsGPAT3 is essential for the timely differentiation and degradation of the tapetum)
Localisation: endoplasmic reticulum (the N-terminus of OsGPAT3 is not a signal peptide)
Source tissue: anther (OsGPAT3 is preferentially expressed in the tapetum and microspores of the anther. In anther tissues, the expression of OsGPAT3 is detectable as early as stage 7, peaks at stage 8a, declined gradually until stage 10, then increases and peaks again at a lower level at stage 12, and thereafter declines, dynamic expression pattern of OsGPAT3); the F2 mapping population is generated from a cross between osgpat3 (japonica) and GuangLuAi 4 (wild-type, indica) for gene mapping. Male sterile plants in the F2 population are chosen for gene mapping. Quantitative reverse-transcription real-time PCR assay and in situ hybridization
Variants: generation of an enzyme-deficient gpat3 mutant, the mutant exhibits normal vegetative development and inflorescence morphology, but has pale yellow to white and much smaller anthers compared with those of the wild-type and lacks mature pollen grains at the late stages of anther development, phenotype, detailed overview. Map-based cloning and functional complementation of mutant osgpat3, localization of osgpat3 mutation on chromosome 11
Cloning: DNA and amino acid sequence determmination and analysis, phylogenetic analysis and tree, quantitative reverse-transcription real-time PCR expression analysis, functional complementation of the osgpat3 mutant, calluses induced from young panicles of the homozygous osgpat3 plants are used for transformation with Agrobacterium tumefaciens strain EHA105 carrying the pCAMBIA1301-OsGPAT3-GFP plasmid or the control plasmid pCAMBIA1301-GFP expressing GFP-tagged wild-type and mutant enzymes, map-based cloning and functional complementation of mutant osgpat3, localization of osgpat3 mutation on chromosome 11

Jayawardhane, K.N.; Singer, S.D.; Weselake, R.J.; Chen, G. Plant sn-glycerol-3-phosphate acyltransferases biocatalysts involved in the biosynthesis of intracellular and extracellular lipids (2018), Lipids, 53, 469-480 .
Organisms: Arabidopsis thaliana
Natural substrates and products: acyl-CoA + sn-glycerol 3-phosphate -> CoA + 1-acyl-sn-glycerol 3-phosphate; acyl-CoA + sn-glycerol 3-phosphate -> CoA + 2-acyl-sn-glycerol 3-phosphate (reaction of EC 2.3.1.198, glycerol-3-phosphate 2-O-acyltransferase); dicarboxylic acyl-CoA + sn-glycerol 3-phosphate -> CoA + 1-dicarboxylic acyl-sn-glycerol 3-phosphate; dicarboxylic acyl-CoA + sn-glycerol 3-phosphate -> CoA + 2-dicarboxylic acyl-sn-glycerol 3-phosphate (reaction of EC 2.3.1.198, glycerol-3-phosphate 2-O-acyltransferase); omega-hydroxy acyl-CoA + sn-glycerol 3-phosphate -> CoA + 1-omega-hydroxy acyl-sn-glycerol 3-phosphate; omega-hydroxy-acyl-CoA + sn-glycerol 3-phosphate -> CoA + 1-omega-hydroxy-acyl-sn-glycerol 3-phosphate; omega-hydroxy-acyl-CoA + sn-glycerol 3-phosphate -> CoA + 2-omega-hydroxy-acyl-sn-glycerol 3-phosphate (reaction of EC 2.3.1.198, glycerol-3-phosphate 2-O-acyltransferase)
Substrates and products: acyl-CoA is the preferred substrate compared to dicarboxylic acyl-CoA. The isozyme shows a regiospecificity that prefers sn-2 before sn-1; acyl-CoA ist the preferred substrate compared to dicarboxylic acyl-CoA. The isozyme shows a regiospecificity that prefers sn-1 before sn-2; dicarboxylic acyl-CoA is the preferred substrate. The isozyme shows a regiospecificity that is equally sn-2 and sn-1; omega-hydroxy-acyl-CoA is the preferred substrate compared to dicarboxylic acyl-CoA. The isozyme shows a regiospecificity that prefers sn-2 before sn-1; the isozyme prefers very-long-chain (C22) acyl-Co as substrate compared to dicarboxylic acyl-CoA and omega-hydroxy acyl-CoA. The isozyme shows a regiospecificity that prefers sn-2 before sn-1
Function: physiological function (plant sn-glycerol-3-phosphate acyltransferases are biocatalysts involved in the biosynthesis of intracellular and extracellular lipids in leaves, pollen, and seeds); physiological function (plant sn-glycerol-3-phosphate acyltransferases are biocatalysts involved in the biosynthesis of intracellular and extracellular lipids. Isozyme GPAT1 plays a role in cutin biosynthesis, dephosphorylation, and pollen sperm cell differentiation); physiological function (plant sn-glycerol-3-phosphate acyltransferases are biocatalysts involved in the biosynthesis of intracellular and extracellular lipids. Isozyme GPAT2 plays a role in cutin biosynthesis and dephosphorylation); physiological function (plant sn-glycerol-3-phosphate acyltransferases are biocatalysts involved in the biosynthesis of intracellular and extracellular lipids. Isozyme GPAT3 plays a role in cutin biosynthesis, dephosphorylation, and other metabolic processes); physiological function (plant sn-glycerol-3-phosphate acyltransferases are biocatalysts involved in the biosynthesis of intracellular and extracellular lipids. Isozyme GPAT5 plays a role in root and seed coat suberin synthesis); physiological function (plant sn-glycerol-3-phosphate acyltransferases are biocatalysts involved in the biosynthesis of intracellular and extracellular lipids. Isozyme GPAT7 plays a role in suberin biosynthesis as a response to wounding in aerial tissues); physiological function (plant sn-glycerol-3-phosphate acyltransferases are biocatalysts involved in the biosynthesis of intracellular and extracellular lipids. Isozyme GPAT8 plays a role in cutin biosynthesis (functionally redundant with GPAT4))
Localisation: endoplasmic reticulum; mitochondrion
Source tissue: embryo; flower; leaf; pollen; root; seed; shoot; stem

Law, J.D.; Daniel, J. The mycobacterial Rv1551 glycerol-3-phosphate acyltransferase enhances phospholipid biosynthesis in cell lysates of Escherichia coli (2017), Microb. Pathog., 113, 269-275 .
Organisms: Mycobacterium tuberculosis, Mycobacterium tuberculosis ATCC 25618, Mycobacterium tuberculosis H37Rv
Natural substrates and products: acyl-CoA + sn-glycerol 3-phosphate -> CoA + 1-acyl-sn-glycerol 3-phosphate [Mycobacterium tuberculosis, Mycobacterium tuberculosis H37Rv, Mycobacterium tuberculosis ATCC 25618]
Metals and ions: Mg2+ (required) [Mycobacterium tuberculosis]
Function: metabolism (the enzyme catalyzes the initial step of glycerophospholipid biosynthesis in the mycobacterial cell, pathway overview) [Mycobacterium tuberculosis]; physiological function (glycerol-3-phosphate acyltransferase (GPAT) catalyzes the first step of the glycerophospholipid biosynthetic pathway that synthesizes the lipid precursors for triacylglycerol biosynthesis. GPAT catalyzes the acylation of glycerol-3-phosphate to form lysophosphatidic acid. Role of GPAT in dormancy-associated triacylglycerol synthesis in Mycobacterium tuberculosis) [Mycobacterium tuberculosis]
Subunits: x * 69000, recombinant detagged enzyme, SDS-PAGE, x * 72000, recombinant tagged enzyme, SDS-PAGE [Mycobacterium tuberculosis]
pH optimum: 7.5 (assay at) [Mycobacterium tuberculosis]
Temperature optimum: 37 °C (assay at) [Mycobacterium tuberculosis]
Cloning: gene plsB1 or Rv1551, DNA and amino acid sequence determination and analysis, sequence comparisons, subcloning in Escherichia coli strain TOP10, functional recombinant expression in Escherichia coli strain BL21 Star (DE3) leading to significantly (2-4fold) higher viable cell counts during the exponential and stationary phases. Growth of Escherichia coli in medium containing long-chain fatty acids is enhanced by mGPAT. The enzyme displays function as a GPAT by enhancing the synthesis of phospholipids from exogenously provided fatty acids in Escherichia coli cell lysates [Mycobacterium tuberculosis]

Yu, J.; Loh, K.; Song, Z.Y.; Yang, H.Q.; Zhang, Y.; Lin, S. Update on glycerol-3-phosphate acyltransferases the roles in the development of insulin resistance (2018), Nutr. Diabetes, 8, 34 .
Organisms: Homo sapiens, Mus musculus, Mus musculus C57BL/6J
Natural substrates and products: acyl-CoA + sn-glycerol 3-phosphate -> CoA + 1-acyl-sn-glycerol 3-phosphate [Mus musculus, Homo sapiens, Mus musculus C57BL/6J]; GPAT1 preferentially catalyzes saturated fatty acids (FAs) (palmitate or C16:0) and selectively transfers acyl-CoA to the sn-1 position of glycerol 3-phosphate. Subsequently, lysophosphatidic acid, phosphatidic acid, and diacylglycerol are produced in the glycerophospholipid pathway [Mus musculus, Homo sapiens]
Substrates and products: acyl-CoA + sn-glycerol 3-phosphate -> CoA + 1-acyl-sn-glycerol 3-phosphate (GPAT3 uses oleoyl-CoA as the preferred substrate compared to all other acyl-CoAs such as palmitoyl-CoA, myristoyl-CoA, and stearoyl-CoA) [Homo sapiens]; the isozyme GPAT3 possesses both AGPAT and GPAT activities. Microsomal GPAT3 catalyzes a broad range of reactions using long-chain acyl-CoA as substrates, including saturated and unsaturated FAs. GPAT3 uses oleoyl-CoA as the preferred substrate compared to all other acyl-CoAs such as palmitoyl-CoA, myristoyl-CoA, and stearoyl-CoA [Homo sapiens]
Activators (+): rosiglitazone (GPAT3 activity increase in the white adipose tissue of diabetic mice after treatment with rosiglitazone, which is a PPAR-gamma agonist) [Mus musculus]
Inhibitors (-): 2-(nonylsulfonamido)benzoic acid (i.e. FSG67a, GPAT inhibitor, has a broad spectrum inhibitory effect on GPAT activity; i.e. FSG67a, GPAT inhibitor, has a broad spectrum inhibitory effect on GPAT activity; i.e. FSG67a, GPAT inhibitor, has a broad spectrum inhibitory effect on GPAT activity) [Homo sapiens]; 2-(nonylsulfonamido)benzoic acid (i.e. FSG67a, GPAT inhibitor, has a broad spectrum inhibitory effect on GPAT activity, metabolic effects in mice, overview; i.e. FSG67a, GPAT inhibitor, has a broad spectrum inhibitory effect on GPAT activity, metabolic effects in mice, overview; i.e. FSG67a, GPAT inhibitor, has a broad spectrum inhibitory effect on GPAT activity, metabolic effects in mice, overview; i.e. FSG67a, GPAT inhibitor, has a broad spectrum inhibitory effect on GPAT activity, metabolic effects in mice, overview. GPAT4 activity is significantly reduced in the liver, brown adipose tissue, and mammary gland as compared to the control group, but is normal in inguinal adipose tissue) [Mus musculus]; mitochondrial GPAT1 is resistant to inactivation induced by sulfhydryl-group modifying reagents like N-ethylmaleimide (NEM) [Homo sapiens, Mus musculus]; NEM (microsomal GPAT3 activity is sensitive to NEM; mitochondrial GPAT2 is sensitive to NEM) [Homo sapiens]
Function: malfunction (knockdown of GPAT3 and 4 almost completely prevents the formation of lipid droplets. Deficiency of GPAT greatly reduces TAG synthesis and impairs adipogenesis) [Homo sapiens]; malfunction (knockdown of GPAT3 and 4 almost completely prevents the formation of lipid droplets. Deficiency of GPAT greatly reduces TAG synthesis and impairs adipogenesis. Phenotype of GPAT4 knockout mice, overview. The body weight is significantly lower (25%) in GPAT4-/- mice fed with normal chow diet compared to that of the mice in the wild-type group. High fat diet-fed GPAT4-null mice exhibit increased thermogenic gene expression in brown adipose tissue and perform a dramatic hyper-metabolism. The levels of triacylglycerol and diacylglycerol of milk decreases by 90% in GPAT4-null mice due to an extraordinary decline in the number and size of fat droplets in mammary epithelial acinars and ducts. Pups nursed by GPAT4-/- mice die within 48 h after birth unless wild-type mice replace the GPAT4-/- mice to feed the pups. GPAT4 overexpression in hepatocytes leads to impaired insulin-suppressed gluconeogenesis and decreased insulin-stimulated glycogen synthesis, as well as inhibited phosphorylation of Akt (Ser473 and Thr308) stimulated by insulin. Eventually, the changes lead to the impaired glucose homeostasis. Overexpression of GPAT4 inhibits the association between rictor and the mTOR, and even the mTORC2 (mTOR complex 2) activity. Like GPAT1, overexpression of GPAT4 increases the content of phosphatidic acid, which is produced in triacylglycerol synthesis pathway, particularly di16:0-phosphatidic acid. The lipid signal (such as di16:0PA) produced by GPAT4 interferes with the insulin signaling in hepatocytes of mice, which results in hepatic insulin resistance and impaired glucose homeostasis) [Mus musculus]; malfunction (knockdown of GPAT3 and 4 almost completely prevents the formation of lipid droplets. Deficiency of GPAT greatly reduces TAG synthesis and impairs adipogenesis. The activity of GPAT decreases dramatically with GPAT3-specific siRNA knockdown in 3T3-L1 cells, which directly inhibits lipid synthesis. GPAT3-/- mice have increased energy expenditure, improved glucose homeostasis (lower fed glucose level, but not fasting glucose and insulin levels), decreased fat pad size, altered serum lipid levels (increased plasma free cholesterol, especially the low-density lipoprotein cholesterol level, and decreased plasma TAG), but enlarged liver size with increased plasma ALT/AST levels. Inhibition of GPAT3 may improve lipid and glucose metabolism, and provide beneficial effects in the treatment of metabolic diseases. Though increased energy expenditure is observed in both female and male mice. A sexual dimorphism in the GPAT3-deficient phenotype is demonstrated. GPAT3-/- female mice are protected from dietary-induced obesity (DIO) and the hepatic cholesterol metabolism is primarily altered only in GPAT3-/- male mice) [Mus musculus]; malfunction (the alteration of lipid composition in GPAT1-/- mice decreases the susceptibility to carcinogen-induced liver tumorigenesis. Furthermore, although the changes in cellular metabolism associated with increased GPAT1 expression lead to overall ameliorative survival in breast cancer) [Homo sapiens]; malfunction (the T-cell phenotype under GPAT1 deficiency is comparable to that in an older mice, where GPAT1 activity decreases largely due to immune depression and results in increased susceptibility to infections. T-cells harvested from GPAT1-/- mice show significant reduction in interleukin-2 secretion upon antigen stimulation, and induced apoptosis accompanied by altered mass and composition of phospholipids. LPA produced as a result of increased expression of GPAT1 via glucosamine prevents mouse embryonic stem cells from hypoxia-induced apoptosis through the mammalian target of repamycin (mTOR) activation. The alteration of lipid composition in GPAT1-/- mice decreases the susceptibility to carcinogen-induced liver tumorigenesis. GPAT1 deficiency in ob/ob mice leads to a decrease in hepatic steatosis, triacylglycerol (about 59%), and diacylglycerol (about 74%), leading to the improvement of hepatic and systemic insulin sensitivity. The GPAT1-null mice also exhibit significant decreased plasma glucose levels and lowered plasma TAG content in ob/ob background. The levels of acyl-CoA are observed to be elevated. The overexpression of GPAT1 leads to impaired insulin signaling, reduced insulin-induced suppression of gluconeogenesis, substantially prevents mTOR complex2 (mTORC2) activity, and disassembles the link of mTOR/rictor mediated by PA, which induces peripheral and hepatic insulin resistance) [Mus musculus]

Enzyme: EC 2.3.1.15: glycerol-3-phosphate 1-O-acyltransferase.
Ouyang 2016, Protein: A0A0B5EHP8 [Lobosphaera incisa, Lobosphaera incisa H4301]
Ouyang 2016, Names used: glycerol-3-phosphate acyltransferase [Lobosphaera incisa]; GPAT [Lobosphaera incisa]; LiGPAT [Lobosphaera incisa]
Sui 2017, Protein: GPAT2 (Q9FZ22) [Arabidopsis thaliana, Arabidopsis thaliana Col-0]; seeds collected during November 2013 in the saline inland of the Yellow River Delta (N37°25', E118°58') in Shandong province, China [Suaeda salsa]
Sui 2017, Names used: AT1G02390 (locus name) [Arabidopsis thaliana]; AtGPAT2 [Arabidopsis thaliana]; glycerol-3-phosphate acyltransferase [Suaeda salsa, Arabidopsis thaliana]; GPAT [Suaeda salsa]; GPAT2 [Arabidopsis thaliana]; SsGPAT [Suaeda salsa]
Khatun 2016, Protein: Gpat3 (Q8C0N2)
Khatun 2016, Names used: glycerol-3-phosphate acyltransferase; GPAT3
Patel 2016, Protein: Tb10.70.4400 (Q38BT6) [Trypanosoma brucei brucei, Trypanosoma brucei brucei 927/4 GUTat10.1]
Patel 2016, Names used: glycerol-3-phosphate acyltransferase [Trypanosoma brucei brucei]; TbGAT [Trypanosoma brucei brucei]
Singer 2016, Protein: GPAT9 (Q8GWG0)
Singer 2016, Names used: GPAT9
Men 2017, Protein: Q2QZN3 (subspecies japonica and indica are crossed)
Men 2017, Names used: glycerol-3-phosphate acyltransferase 3; OsGPAT3
Jayawardhane 2018, Protein: GPAT8 (Q5XF03), GPAT9 (Q8GWG0), GPAT5 (Q9CAY3), GPAT2 (Q9FZ22), GPAT7 (Q9LHS7), GPAT1 (Q9SHJ5), GPAT3 (Q9SYJ2)
Jayawardhane 2018, Names used: AT1G02390; AT1G06520; AT3G11430; AT4G00400; AT4G01950; AT5G06090; AT5G60620; AtGPAT1; AtGPAT2; AtGPAT3; AtGPAT5; AtGPAT7; AtGPAT8; AtGPAT9; GPAT1; GPAT2; GPAT3; GPAT5; GPAT7; GPAT8; GPAT9; cf. EC 2.3.1.198; sn-glycerol-3-phosphate acyltransferase
Law 2017, Protein: plsB1 (P9WI59) [Mycobacterium tuberculosis, Mycobacterium tuberculosis ATCC 25618, Mycobacterium tuberculosis H37Rv]
Law 2017, Names used: glycerol-3-phosphate acyltransferase [Mycobacterium tuberculosis]; GPAT [Mycobacterium tuberculosis]; mGPAT [Mycobacterium tuberculosis]; PlsB1 [Mycobacterium tuberculosis]; Rv1551 [Mycobacterium tuberculosis]; Rv1551 acyltransferase [Mycobacterium tuberculosis]
Yu 2018, Protein: GPAT3 (Q53EU6), GPAT4 (Q86UL3), GPAM (Q9HCL2) [Homo sapiens]; Gpat2 (Q14DK4), Gpam (Q61586), Gpat3 (Q8C0N2), Gpat4 (Q8K2C8) [Mus musculus]; Gpat4 (Q8K2C8) [Mus musculus C57BL/6J]